5 reactions in ModelSEED biochemistry, ordered through shared intermediates.

1. H2O + DMAPP + Lycopene + Acceptor <=> PPi + Donor-H2 + nonaflavuxanthin
  unnamed reaction, rxn43435
2. H2O + DMAPP + Acceptor + nonaflavuxanthin <=> PPi + Donor-H2 + flavuxanthin
  unnamed reaction, rxn41160; EC 2.5.1.cb
3. flavuxanthin => (2R,6R,2'R,6'R)-(2,2'-bis(4-hydroxy-3-methyl-2-butenyl)-gamma,gamma-carotene)
  unnamed reaction, rxn40690; EC 5.5.1.M10
4. UDP-glucose + (2R,6R,2'R,6'R)-(2,2'-bis(4-hydroxy-3-methyl-2-butenyl)-gamma,gamma-carotene) <=> UDP + H+ + sarcinaxanthin beta-D-glucoside
  unnamed reaction, rxn41571; EC 2.4.1.M35; dG'0 -3.0 +/- 0.6 kcal/mol (eQuilibrator)
5. UDP-glucose + sarcinaxanthin beta-D-glucoside <=> UDP + H+ + sarcinaxanthin di-beta-D-glucoside
  unnamed reaction, rxn46638; dG'0 -3.0 +/- 0.6 kcal/mol (eQuilibrator)

These steps belong to the MetaCyc pathway sarcinaxanthin diglucoside biosynthesis.
Classes: C50 Carotenoid Biosynthesis; Carotenoid Biosynthesis; Terpenoid Biosynthesis; Secondary Metabolite Biosynthesis